Reaction: S-sulfo-L-cysteine (MNXM732924) [side 1] = S-sulfo-L-cysteine (MNXM732924) [side 2]
Mass and charge balanced. Transport between compartments.

The same reaction in each source database:
- BiGG: S-Sulfo-L-cysteine [model boundary] = S-Sulfo-L-cysteine [extracellular]
- BiGG: S-Sulfo-L-cysteine [extracellular] = S-Sulfo-L-cysteine [cytosol]
- VMH: S-Sulfo-L-cysteine [cytosol] => S-Sulfo-L-cysteine [extracellular]

Names: Exchange reaction for sulfocysteine; Exit of sulfocysteine into extra-cellular space

Source identifiers: BiGG EX_slfcys_e, BiGG SFCYSe, VMH SFCYSe
MetaNetX MNXR104356
